Possible Homo sapiens genes, matched automatically to the figure's text: BMP2, ADM, BMPR2, SMAD1, SMAD4, HOXA10, HOXA11

Caption: Transforming growth factor‐beta3 (TGFβ3) produced by fibroid reduces bone morphogenetic protein receptor (BMPR) expression and interfere with bone morphogenetic protein‐2 (BMP‐2) binding to receptors results in decreased expression of homeobox‐A10 、11 and leukemia inhibitory factor (HOXA10, HOXA11, LIF), thus affecting endometrial decidualization and endometrial receptivity. Tumor necrosis factor‐alpha (TNF‐α) responds to the immune response in three ways, abnormal expression of TNF‐α may lead to implantation failure and infertility. Vascular endothelial cell growth factor (VEGF) and adrenomedullin (ADM) are both angiogenic factors that cause abnormal angiogenesis through the PI3K‐AKT signaling pathway. The mechanical stress generated by fibroids is transformed into biological signals that interfere with gene expression, resulting in abnormal endometrial decidualization
Paper: Mechanism of Endometrial Receptivity Affected by Fibroids. Ping Sun, et al. Am J Reprod Immunol. 2024 Dec 03;92(6). PMC11613313, F2
Pathway figure: Endometrial Receptivity Affected by Fibroids
